# hsa-miR-6840-3p

Organism: Homo sapiens
Source: miRTarBase
Content: experimentally tested microRNA to target interactions; genes are those of the organism named

Weak evidence from HITS-CLIP, PMID 19536157 (20):
ASCC1, BACH2, CIAO1, DMWD, FAM216A, GRIN2A, IDH2, IL20RB, LCE1A, LYRM4, NOA1, PAQR7, RGS12, SLC25A22, SSTR3, TFCP2L1, TMEM184A, TSPAN11, XRCC5, ZNF486

Weak evidence from HITS-CLIP, PMID 22927820 (2):
SPRED1 ZNF716

Weak evidence from HITS-CLIP, PMID 23313552 (31):
ACOT2, AGBL5, AMD1, AMMECR1L, AP1S3, APOL1, BRMS1L, C1orf174, CCDC120, CCDC38, CD300LG, CDKAL1, CPE, DARS2, GNG4, IL6R, MLEC, MTHFD1, NKD1, NPR1, PGAM5, PPIL4, PTCHD3, SKIL, SLC27A1,
TBC1D19, TOR1AIP1, ZBTB8B, ZNF749, ZNF850, ZNF99

Weak evidence from HITS-CLIP, PMID 23706177 (12):
- CDC5L (cell division cycle 5 like)
- DCPS (decapping enzyme, scavenger)
- DNAH9 (dynein axonemal heavy chain 9)
- HRH4 (histamine receptor H4)
- MACC1 (MET transcriptional regulator MACC1)
- MCUR1 (mitochondrial calcium uniporter regulator 1)
- MTX3 (metaxin 3)
- PLAAT3 (phospholipase A and acyltransferase 3)
- PRORP (protein only RNase P catalytic subunit)
- RAB19 (RAB19, member RAS oncogene family)
- STAT2 (signal transducer and activator of transcription 2)
- ZFAND4 (zinc finger AN1-type containing 4)

Weak evidence from HITS-CLIP, PMID 23824327 (82):
- ACSL6 (acyl-CoA synthetase long chain family member 6)
- ADM2 (adrenomedullin 2)
- ALDOA (aldolase, fructose-bisphosphate A)
- APCDD1 (APC down-regulated 1)
- ARHGEF39 (Rho guanine nucleotide exchange factor 39)
- BHMT2 (betaine--homocysteine S-methyltransferase 2)
- CAV2 (caveolin 2)
- CCBE1 (collagen and calcium binding EGF domains 1)
- CENPBD1P (CENPB DNA-binding domain containing 1, pseudogene)
- CEP76 (centrosomal protein 76)
- CERS4 (ceramide synthase 4)
- CPM (carboxypeptidase M)
- CYCS (cytochrome c, somatic)
- DCAF10 (DDB1 and CUL4 associated factor 10)
- DNAJB13 (DnaJ heat shock protein family (Hsp40) member B13)
- DTWD2 (DTW motif tRNA-uridine aminocarboxypropyltransferase 2)
- FAABTP (fatty acid amide binding transmembrane protein)
- FBXW2 (F-box and WD repeat domain containing 2)
- FGFR1OP2 (FGFR1 oncogene partner 2)
- FOXK1 (forkhead box K1)
- GALM (galactose mutarotase)
- GATA6 (GATA binding protein 6)
- H2BC11 (H2B clustered histone 11)
- HSD17B12 (hydroxysteroid 17-beta dehydrogenase 12)
- IP6K1 (inositol hexakisphosphate kinase 1)
- KDELR1 (KDEL endoplasmic reticulum protein retention receptor 1)
- KIAA1958 (KIAA1958)
- KLF8 (KLF transcription factor 8)
- LIAS (lipoic acid synthetase)
- LRRC47 (leucine rich repeat containing 47)
- LYSET (lysosomal enzyme trafficking factor)
- MAK (male germ cell associated kinase)
- MCTS1 (MCTS1 re-initiation and release factor)
- MFAP5 (microfibril associated protein 5)
- MICA (MHC class I polypeptide-related sequence A)
- MPHOSPH8 (M-phase phosphoprotein 8)
- MSANTD4 (Myb/SANT DNA binding domain containing 4 with coiled-coils)
- MTA3 (metastasis associated 1 family member 3)
- MYO1F (myosin IF)
- MYPN (myopalladin)
- NYAP2 (neuronal tyrosine-phosphorylated phosphoinositide-3-kinase adaptor 2)
- PHLDA3 (pleckstrin homology like domain family A member 3)
- PLA2G12A (phospholipase A2 group XIIA)
- PLEKHM3 (pleckstrin homology domain containing M3)
- PNPT1 (polyribonucleotide nucleotidyltransferase 1)
- POFUT1 (protein O-fucosyltransferase 1)
- POFUT4 (protein O-fucosyltransferase 4)
- POU5F1B (POU class 5 homeobox 1B)
- PRKAR2A (protein kinase cAMP-dependent type II regulatory subunit alpha)
- PRPF4 (pre-mRNA splicing tri-snRNP complex factor PRPF4)
- PXMP4 (peroxisomal membrane protein 4)
- RAB27A (RAB27A, member RAS oncogene family)
- RACGAP1 (Rac GTPase activating protein 1)
- RAD51 (RAD51 recombinase)
- RBMS2 (RNA binding motif single stranded interacting protein 2)
- RCBTB1 (RCC1 and BTB domain containing protein 1)
- RND2 (Rho family GTPase 2)
- RNF14 (ring finger protein 14)
- RPL28 (ribosomal protein L28)
- RPL34 (ribosomal protein L34)
- RRP36 (ribosomal RNA processing 36)
- RSL1D1 (ribosomal L1 domain containing 1)
- RTTN (rotatin)
- SCAMP1 (secretory carrier membrane protein 1)
- SIRAL2 (SIR2 antiphage like 2)
- SLC12A5 (solute carrier family 12 member 5)
- SLC25A51 (solute carrier family 25 member 51)
- SUN2 (Sad1 and UNC84 domain containing 2)
- SYNJ2BP (synaptojanin 2 binding protein)
- TMEM78 (transmembrane protein 78)
- TMIGD2 (transmembrane and immunoglobulin domain containing 2)
- TNFRSF13C (TNF receptor superfamily member 13C)
- TTLL12 (tubulin tyrosine ligase like 12)
- UBXN7 (UBX domain protein 7)
- ZDHHC5 (zDHHC palmitoyltransferase 5)
- ZNF329 (zinc finger protein 329)
- ZNF485 (zinc finger protein 485)
- ZNF487 (zinc finger protein 487)
- ZNF557 (zinc finger protein 557)
- ZNF581 (zinc finger protein 581)
- ZNF844 (zinc finger protein 844)
- ZNF860 (zinc finger protein 860)

Weak evidence from HITS-CLIP, PMID 24906430 (4):
BTN3A2 NOP14 PTCHD1 TBC1D24

Weak evidence from HITS-CLIP, PMID 27418678 (4):
- RCN2 (reticulocalbin 2)
- PCNP (PEST proteolytic signal containing nuclear protein)
- RAB3IP (RAB3A interacting protein)
- MNT (MAX network transcriptional repressor)

Weak evidence from PAR-CLIP, PMID 20371350 (14):
- ZBTB25 (zinc finger and BTB domain containing 25)
- GOLPH3L (golgi phosphoprotein 3 like)
- NAP1L4 (nucleosome assembly protein 1 like 4)
- CDCP1 (CUB domain containing protein 1)
- MLLT10 (MLLT10 histone lysine methyltransferase DOT1L cofactor)
- CDK2AP2 (cyclin dependent kinase 2 associated protein 2)
- NDUFA7 (NADH:ubiquinone oxidoreductase subunit A7)
- CCR4 (C-C motif chemokine receptor 4)
- BRPF3 (bromodomain and PHD finger containing 3)
- NKAP (NFKB activating protein)
- LRIG2 (leucine rich repeats and immunoglobulin like domains 2)
- CPNE5 (copine 5)
- CYP7B1 (cytochrome P450 family 7 subfamily B member 1)
- LLPH (LLP homolog, long-term synaptic facilitation factor)

Weak evidence from PAR-CLIP, PMID 21572407 (13):
- SLC25A45 (solute carrier family 25 member 45)
- CENPN (centromere protein N)
- CBY3 (chibby family member 3)
- ITGA3 (integrin subunit alpha 3)
- FAM8A1 (family with sequence similarity 8 member A1)
- AHCYL2 (adenosylhomocysteinase like 2)
- GGCX (gamma-glutamyl carboxylase)
- CRK (CRK proto-oncogene, adaptor protein)
- SYAP1 (synapse associated protein 1)
- CEP89 (centrosomal protein 89)
- ZNF431 (zinc finger protein 431)
- SPATA18 (spermatogenesis associated 18)
- FRAT2 (FRAT regulator of Wnt signaling pathway 2)

Weak evidence from PAR-CLIP, PMID 22012620 (12):
C18orf32, CSRNP3, ILDR1, LRATD2, PABPN1L, PRR11, SETD7, TAB1, TMEM86A, UNC119B, ZNF385A, ZNF620

Weak evidence from PAR-CLIP, PMID 22100165 (1):
PYGO1

Weak evidence from PAR-CLIP, PMID 22291592 (1):
- TPT1 (tumor protein, translationally-controlled 1)

Weak evidence from PAR-CLIP, PMID 23446348 (20):
KMT2D, FAAH, IGF1, NPAP1, TMEM229B, ZNF100, SLC30A5, POLR1D, MRPS16, PAK2, CBS, PGPEP1, MCM8, SPTBN2, NKRF, TIAL1, ARHGAP11A, RPL35A, TBC1D13, PROM2

Weak evidence from PAR-CLIP, PMID 23592263 (101):
ABCF1, ACSBG1, ACTR1A, ACVR1B, AHR, ALDH3B1, ALOX15, APAF1, APEX1, APOLD1, ARL14EP, ATP6V0A2, ATP6V0B, BBC3, BCAS4, CARD10, CCDC77, CD4, CEP97, CES2, CTC1, CTDSP2, CYP8B1, DNM2, EEF1A1,
EFNA1, EGF, ERGIC2, FADS1, FOXO6, GABPB1, GDE1, GLG1, GM2A, GNG3, GNL3L, GNS, GSR, GUF1, GXYLT2, HDGF, HEYL, HSD3B7, IKZF3, KCNK6, KLF2, KLHDC3, KRR1, MSANTD2, MTDH,
MTFMT, MYADM, MYL9, NECAB3, NRGN, NUP155, PACS2, PDE11A, PER1, PFAS, PLEKHM2, POFUT2, RAP2B, RCE1, RESF1, RGL2, RHD, RNF144B, RNF20, RPRD2, RPS19, RRM1, RRM2, SEC14L3, SERAC1,
SIKE1, SLC25A28, SLC25A33, SLC35E3, SLFN12L, SMARCD1, SUMF2, TBX20, TCEA3, TIMM8A, TIPIN, TMED10, TMEM63A, TNFSF14, TTC39B, UBE2F, UGGT1, USP36, VAMP1, VASH1, VSIG2, ZC3HAV1L, ZNF527, ZNF589, ZNF669,
ZNF788P

Weak evidence from PAR-CLIP, PMID 24398324 (1):
ATG9A

Weak evidence from PAR-CLIP, PMID 26701625 (31):
- ACBD5 (acyl-CoA binding domain containing 5)
- ALKBH5 (alkB homolog 5, RNA demethylase)
- ATP8B2 (ATPase phospholipid transporting 8B2)
- CD3G (CD3 gamma subunit of T-cell receptor complex)
- CDK16 (cyclin dependent kinase 16)
- EIF4EBP2 (eukaryotic translation initiation factor 4E binding protein 2)
- ERRFI1 (ERBB receptor feedback inhibitor 1)
- FAT3 (FAT atypical cadherin 3)
- FBRS (fibrosin)
- GUK1 (guanylate kinase 1)
- HP1BP3 (heterochromatin protein 1 binding protein 3)
- INTS3 (integrator complex subunit 3)
- KPNA6 (karyopherin subunit alpha 6)
- LRRC59 (leucine rich repeat containing 59)
- MEF2D (myocyte enhancer factor 2D)
- MMACHC (metabolism of cobalamin associated C)
- MRO (maestro)
- NAB2 (NGFI-A binding protein 2)
- NUGGC (nuclear GTPase, germinal center associated)
- PCDHB16 (protocadherin beta 16)
- PIGO (phosphatidylinositol glycan anchor biosynthesis class O)
- SETD1B (SET domain containing 1B, histone lysine methyltransferase)
- SLC36A2 (solute carrier family 36 member 2)
- SLC9A7 (solute carrier family 9 member A7)
- TAP2 (transporter 2, ATP binding cassette subfamily B member)
- TMEM41B (transmembrane protein 41B)
- TNFRSF10A (TNF receptor superfamily member 10a)
- TNPO2 (transportin 2)
- TRIM6 (tripartite motif containing 6)
- TRIM67 (tripartite motif containing 67)
- TYRO3 (TYRO3 protein tyrosine kinase)

Weak evidence from PAR-CLIP, PMID 27292025 (102):
- NCAPG2 (non-SMC condensin II complex subunit G2)
- CDK9 (cyclin dependent kinase 9)
- ARFGEF3 (ARFGEF family member 3)
- TRAPPC2 (trafficking protein particle complex subunit 2)
- BLOC1S5 (biogenesis of lysosomal organelles complex 1 subunit 5)
- ZNF280C (zinc finger protein 280C)
- METTL2B (methyltransferase 2B, tRNA N3-cytidine)
- TAT (tyrosine aminotransferase)
- RABL3 (RAB, member of RAS oncogene family like 3)
- RTL8C (retrotransposon Gag like 8C)
- RAB42 (RAB42, member RAS oncogene family)
- FZD4 (frizzled class receptor 4)
- SHMT1 (serine hydroxymethyltransferase 1)
- VENTX (VENT homeobox)
- KCNE4 (potassium voltage-gated channel subfamily E regulatory subunit 4)
- MAN1C1 (mannosidase alpha class 1C member 1)
- SPPL2A (signal peptide peptidase like 2A)
- STYX (serine/threonine/tyrosine interacting protein)
- LPXN (leupaxin)
- KCTD21 (potassium channel tetramerization domain containing 21)
- SFXN3 (sideroflexin 3)
- SRSF7 (serine and arginine rich splicing factor 7)
- ARPP19 (cAMP regulated phosphoprotein 19)
- CHP1 (calcineurin like EF-hand protein 1)
- GARIN1A (golgi associated RAB2 interactor 1A)
- ABCF3 (ATP binding cassette subfamily F member 3)
- TANK (TRAF family member associated NFKB activator)
- TGIF1 (TGFB induced factor homeobox 1)
- ABCB7 (ATP binding cassette subfamily B member 7)
- KNL1 (kinetochore scaffold 1)
- GPN2 (GPN-loop GTPase 2)
- GPBP1 (GC-rich promoter binding protein 1)
- AQP6 (aquaporin 6)
- MAGI3 (membrane associated guanylate kinase, WW and PDZ domain containing 3)
- SNRNP35 (small nuclear ribonucleoprotein U11/U12 subunit 35)
- PALM2AKAP2 (PALM2 and AKAP2 fusion)
- RBM28 (RNA binding motif protein 28)
- SUFU (SUFU negative regulator of hedgehog signaling)
- GJC1 (gap junction protein gamma 1)
- KIF3A (kinesin family member 3A)
- SPATS2L (spermatogenesis associated serine rich 2 like)
- CCPG1 (cell cycle progression 1)
- ATM (ATM serine/threonine kinase)
- ZDHHC24 (zDHHC palmitoyltransferase 24)
- MCM9 (minichromosome maintenance 9 homologous recombination repair factor)
- IFT22 (intraflagellar transport 22)
- SPIB (Spi-B transcription factor)
- TMEM154 (transmembrane protein 154)
- RUBCNL (rubicon like autophagy enhancer)
- RPH3AL (rabphilin 3A like (without C2 domains))
- GPALPP1 (GPALPP motifs containing 1)
- ARL5A (ARF like GTPase 5A)
- MTPAP (mitochondrial poly(A) polymerase)
- OR2A4 (olfactory receptor family 2 subfamily A member 4)
- TIRAP (TIR domain containing adaptor protein)
- FAM234B (family with sequence similarity 234 member B)
- GPR37L1 (G protein-coupled receptor 37 like 1)
- EFCAB11 (EF-hand calcium binding domain 11)
- MED17 (mediator complex subunit 17)
- ATP5F1A (ATP synthase F1 subunit alpha)
- METTL22 (methyltransferase 22, Kin17 lysine)
- RPL24 (ribosomal protein L24)
- ARMH3 (armadillo like helical domain containing 3)
- NFIX (nuclear factor I X)
- TXNL4B (thioredoxin like 4B)
- RNF11 (ring finger protein 11)
- PTCD2 (pentatricopeptide repeat domain 2)
- SLC30A10 (solute carrier family 30 member 10)
- LIPG (lipase G, endothelial type)
- DCPH1 (damage control phosphatase 1)
- ANKDD1A (ankyrin repeat and death domain containing 1A)
- RHOF (ras homolog family member F, filopodia associated)
- LAT2 (linker for activation of T cells family member 2)
- GMEB1 (glucocorticoid modulatory element binding protein 1)
- INAFM1 (InaF motif containing 1)
- ANKMY1 (ankyrin repeat and MYND domain containing 1)
- TTC39C (tetratricopeptide repeat domain 39C)
- ERCC6L2 (ERCC excision repair 6 like 2)
- ATF7IP (activating transcription factor 7 interacting protein)
- ZNF490 (zinc finger protein 490)
- TTC22 (tetratricopeptide repeat domain 22)
- ETV7 (ETS variant transcription factor 7)
- RGS9BP (regulator of G protein signaling 9 binding protein)
- TMEM169 (transmembrane protein 169)
- ARGFX (arginine-fifty homeobox)
- IDE (insulin degrading enzyme)
- GRM6 (glutamate metabotropic receptor 6)
- PPM1K (protein phosphatase, Mg2+/Mn2+ dependent 1K)
- NCR3LG1 (natural killer cell cytotoxicity receptor 3 ligand 1)
- TMEM33 (transmembrane protein 33)
- CNNM1 (cyclin and CBS domain divalent metal cation transport mediator 1)
- COLCA1 (colorectal cancer associated 1)
- GOLGA2 (golgin A2)
- HACE1 (HECT domain and ankyrin repeat containing E3 ubiquitin protein ligase 1)
- FLCN (folliculin)
- MRPS21 (mitochondrial ribosomal protein S21)
- GPN1 (GPN-loop GTPase 1)
- OPRK1 (opioid receptor kappa 1)
- SLC25A16 (solute carrier family 25 member 16)
- QTRT2 (queuine tRNA-ribosyltransferase accessory subunit 2)
- NOP53 (NOP53 ribosome biogenesis factor)
- LETM1 (leucine zipper and EF-hand containing transmembrane protein 1)
